Organism: Vibrio vulnificus CMCP6
Source: RegPrecise 3
Regulator type: RNA regulatory element
Size: 4 genes in 1 operons
Method: comparative genomics reconstruction; positions are relative to the first gene's start codon

Regulated operons:
Operon leuA-leuB-leuC-leuD
  Element: AAGATGACAGCACAT... at -190 (score 29.8)
  leuA (VV1_0654): 2-isopropylmalate synthase (EC 2.3.3.13)
  leuB (VV1_0655): 3-isopropylmalate dehydrogenase (EC 1.1.1.85)
  leuC (VV1_0656): 3-isopropylmalate dehydratase large subunit (EC 4.2.1.33)
  leuD (VV1_0657): 3-isopropylmalate dehydratase small subunit (EC 4.2.1.33)

Regulon: Leu_leader regulon
Biological process: Branched-chain amino acid biosynthesis
Regulator family: RF00512
Regulog: Leu_leader - Vibrionales
